KRT82: pathway-derived functional interactions
Reactome functional interaction network. Organism: Homo sapiens.

KRT82 is functionally linked, without direction, to [same complex, shared input] KRT10, KRT12, KRT13, KRT14, KRT15, KRT16, KRT17, KRT18, KRT19, KRT20, KRT23, KRT24, KRT25, KRT26, KRT27, KRT28, KRT31, KRT32, KRT33A, KRT33B, KRT34, KRT35, KRT36, KRT37, KRT38, KRT39, KRT40, KRT9.